A drug group

Name of this drug group: Bremelanotide
KEGG drug group DG03063

## Members
* D06569  Bremelanotide (USAN/INN)
* D11629  Bremelanotide acetate (USAN)  <US>

## Comment
* ATC code: G02CX05
